Streptozocin (part 16 of 25)
Rattus norvegicus, Comparative Toxicogenomics Database, MeSH D013311

- Propolis inhibits the reaction [[Streptozocin co-treated with Chlorpyrifos] results in decreased glucose homeostasis], in Plasma (PMID 31400774)
- Propolis inhibits the reaction [[[Streptozocin co-treated with Chlorpyrifos] results in decreased glucose homeostasis] which results in increased abundance of Blood Glucose], in Plasma (PMID 31400774)
- Propolis inhibits the reaction [Streptozocin results in decreased glucose homeostasis], in Plasma (PMID 31400774)
- Propolis inhibits the reaction [[Streptozocin results in decreased glucose homeostasis] which results in increased abundance of Blood Glucose], in Plasma (PMID 31400774)
- Resveratrol inhibits the reaction [[Dietary Fats co-treated with Niacinamide co-treated with Streptozocin] results in decreased glucose homeostasis], in Duodenum (PMID 25849131)
- Resveratrol inhibits the reaction [[[Dietary Fats co-treated with Niacinamide co-treated with Streptozocin] results in decreased glucose homeostasis] which results in increased abundance of Blood Glucose], in Duodenum (PMID 25849131)
- Resveratrol inhibits the reaction [[[Dietary Fats co-treated with Niacinamide co-treated with Streptozocin] results in decreased glucose homeostasis] which results in increased chemical synthesis of Glucose], in Duodenum (PMID 25849131)
- Resveratrol inhibits the reaction [Streptozocin affects glucose homeostasis], in Blood (PMID 25050809)
- Streptozocin affects glucose homeostasis, in Plasma (PMID 23500772)
- Streptozocin affects glucose homeostasis, in Blood (PMID 25050809)
- [Streptozocin affects glucose homeostasis] which results in increased abundance of Glucose, in Blood (PMID 27609014)
- [Streptozocin co-treated with Chlorpyrifos] results in decreased glucose homeostasis, in Plasma (PMID 31400774)
- [[Streptozocin co-treated with Chlorpyrifos] results in decreased glucose homeostasis] which results in increased abundance of Blood Glucose, in Plasma (PMID 31400774)
- [Streptozocin co-treated with Dietary Fats] results in decreased glucose homeostasis, in Plasma (PMID 28946194)
- [[Streptozocin co-treated with Dietary Fats] results in decreased glucose homeostasis] which results in increased abundance of Blood Glucose, in Plasma (PMID 28946194)
- [Streptozocin co-treated with Fructose] results in decreased glucose homeostasis, in Blood (PMID 30551545)
- [[Streptozocin co-treated with Fructose] results in decreased glucose homeostasis] which results in increased abundance of Blood Glucose, in Blood (PMID 30551545)
- [Streptozocin co-treated with Niacinamide co-treated with Dietary Fats] results in decreased glucose homeostasis, in Liver (PMID 25849131)
- [[Streptozocin co-treated with Niacinamide co-treated with Dietary Fats] results in decreased glucose homeostasis] which results in increased abundance of Blood Glucose, in Liver (PMID 25849131)
- [[Streptozocin co-treated with Niacinamide co-treated with Dietary Fats] results in decreased glucose homeostasis] which results in increased chemical synthesis of Glucose, in Liver (PMID 25849131)
- Streptozocin results in decreased glucose homeostasis, in Serum (PMID 25503068, 29953732, 30582900)
- Streptozocin results in decreased glucose homeostasis, in Blood (PMID 21416479, 30421503, 35786680)
- Streptozocin results in decreased glucose homeostasis, in Plasma (PMID 31400774)
- [Streptozocin results in decreased glucose homeostasis] which results in increased abundance of Blood Glucose, in Serum (PMID 29953732, 30582900, 30657622)
- [Streptozocin results in decreased glucose homeostasis] which results in increased abundance of Blood Glucose, in Blood (PMID 21416479, 30421503, 35786680)
- [Streptozocin results in decreased glucose homeostasis] which results in increased abundance of Blood Glucose, in Plasma (PMID 31400774)
- Zinc inhibits the reaction [[Streptozocin affects glucose homeostasis] which results in increased abundance of Glucose], in Blood (PMID 27609014)
- asiatic acid inhibits the reaction [[Streptozocin affects glucose metabolic process] which results in increased abundance of Glucose], in Plasma (PMID 26286522)
- Canagliflozin affects the reaction [[Streptozocin co-treated with Dietary Fats] affects glucose metabolic process], in Blood (PMID 27566243)
- dapagliflozin inhibits the reaction [[[Dietary Fats co-treated with Streptozocin] affects glucose metabolic process] which results in increased abundance of Glucose], in Blood (PMID 34391751)
- [Dietary Fats co-treated with Streptozocin] affects glucose metabolic process, in Blood (PMID 34391751)
- [[Dietary Fats co-treated with Streptozocin] affects glucose metabolic process] which results in increased abundance of Glucose, in Blood (PMID 34391751)
- Ficusin inhibits the reaction [[Streptozocin co-treated with Dietary Fats] affects glucose metabolic process], in Blood (PMID 27350165)
- Ficusin inhibits the reaction [[Streptozocin co-treated with Dietary Fats] affects glucose metabolic process], in Plasma (PMID 27350165)
- Glyburide inhibits the reaction [[Streptozocin affects glucose metabolic process] which results in increased abundance of Glucose], in Plasma (PMID 26286522)
- Metformin affects the reaction [[Streptozocin co-treated with Dietary Fats] affects glucose metabolic process], in Blood (PMID 27566243)
- Pioglitazone inhibits the reaction [[Streptozocin co-treated with Dietary Fats] affects glucose metabolic process], in Blood (PMID 27350165)
- Pioglitazone inhibits the reaction [[Streptozocin co-treated with Dietary Fats] affects glucose metabolic process], in Plasma (PMID 27350165)
- Streptozocin affects glucose metabolic process, in Plasma (PMID 26286522)
- Streptozocin affects glucose metabolic process, in Blood (PMID 38602238, 38706688)
- [Streptozocin affects glucose metabolic process] which affects the abundance of Glucose, in Blood (PMID 38706688)
- [Streptozocin affects glucose metabolic process] which results in increased abundance of Blood Glucose, in Blood (PMID 38602238)
- [Streptozocin affects glucose metabolic process] which results in increased abundance of Glucose, in Plasma (PMID 26286522)
- [Streptozocin co-treated with Dietary Fats] affects glucose metabolic process, in Blood (PMID 27350165, 27566243)
- [Streptozocin co-treated with Dietary Fats] affects glucose metabolic process, in Plasma (PMID 27350165)
- [Streptozocin co-treated with Sodium Glutamate] results in increased glucose metabolic process, in Serum (PMID 38084638)
- [[Streptozocin co-treated with Sodium Glutamate] results in increased glucose metabolic process] which results in increased abundance of Glucose, in Serum (PMID 38084638)
- Streptozocin results in increased glucose metabolic process, in Serum (PMID 38084638)
- [Streptozocin results in increased glucose metabolic process] which results in increased abundance of Glucose, in Serum (PMID 38084638)
- Thioctic Acid inhibits the reaction [[Streptozocin affects glucose metabolic process] which results in increased abundance of Blood Glucose], in Blood (PMID 38602238)
- N-(oxo-5,6-dihydrophenanthridin-2-yl)-N,N-dimethylacetamide hydrochloride inhibits the reaction [Streptozocin results in increased glutamate biosynthetic process], in Sciatic Nerve (PMID 15298348)
- N-(oxo-5,6-dihydrophenanthridin-2-yl)-N,N-dimethylacetamide hydrochloride inhibits the reaction [[Streptozocin results in increased glutamate biosynthetic process] which results in increased abundance of Glutamic Acid], in Sciatic Nerve (PMID 15298348)
- Streptozocin results in increased glutamate biosynthetic process, in Sciatic Nerve (PMID 15298348)
- [Streptozocin results in increased glutamate biosynthetic process] which results in increased abundance of Glutamic Acid, in Sciatic Nerve (PMID 15298348)
- Berberine affects the reaction [[Streptozocin co-treated with Dietary Carbohydrates co-treated with Dietary Fats] affects glutathione biosynthetic process], in Serum (PMID 20828602)
- Berberine affects the reaction [[Streptozocin co-treated with Dietary Carbohydrates co-treated with Dietary Fats] affects glutathione biosynthetic process], in Liver (PMID 20828602)
- caryophyllene inhibits the reaction [Streptozocin results in decreased glutathione biosynthetic process], in Pancreas (PMID 26748309)
- crocin inhibits the reaction [Streptozocin results in decreased glutathione biosynthetic process], in Kidney (PMID 29409856)
- Curcumin inhibits the reaction [Streptozocin results in decreased glutathione biosynthetic process], in Pancreas (PMID 25541178)
- [Dietary Fats co-treated with Streptozocin] results in decreased glutathione biosynthetic process, in Kidney (PMID 24877639)
- Diosgenin inhibits the reaction [[Streptozocin co-treated with Dietary Fats] results in decreased glutathione biosynthetic process], in Liver (PMID 24001619)
- Diosgenin inhibits the reaction [[Streptozocin co-treated with Dietary Fats] results in decreased glutathione biosynthetic process], in Heart (PMID 24001619)
- Ellagic Acid inhibits the reaction [[Dietary Fats co-treated with Streptozocin] results in decreased glutathione biosynthetic process], in Kidney (PMID 24877639)
- Gallic Acid inhibits the reaction [[Streptozocin co-treated with Dietary Fats] results in decreased glutathione biosynthetic process], in Kidney (PMID 26341651)
- Glyburide inhibits the reaction [Streptozocin results in decreased glutathione biosynthetic process], in Pancreas (PMID 26748309)
- Glyburide inhibits the reaction [Streptozocin results in decreased glutathione biosynthetic process], in Liver (PMID 28757134, 29223569)
- Losartan inhibits the reaction [Streptozocin results in decreased glutathione biosynthetic process], in Lens, Crystalline (PMID 30958922)
- mangiferin inhibits the reaction [Streptozocin results in decreased glutathione biosynthetic process], in Liver (PMID 29223569)
- Metformin inhibits the reaction [[Streptozocin co-treated with Dietary Fats] results in decreased glutathione biosynthetic process], in Liver (PMID 24001619)
- Metformin inhibits the reaction [[Streptozocin co-treated with Dietary Fats] results in decreased glutathione biosynthetic process], in Heart (PMID 24001619)
- Metformin inhibits the reaction [Streptozocin results in decreased glutathione biosynthetic process], in Kidney (PMID 24717679)
- Metformin inhibits the reaction [Streptozocin results in decreased glutathione biosynthetic process], in Lens, Crystalline (PMID 30958922)
- morin analog inhibits the reaction [[Streptozocin co-treated with Dietary Fats] results in decreased glutathione biosynthetic process], in Plasma (PMID 24854284)
- naringenin inhibits the reaction [Streptozocin results in decreased glutathione biosynthetic process], in Liver (PMID 29223569)
- [Phytic Acid co-treated with Inositol] inhibits the reaction [Streptozocin results in decreased glutathione biosynthetic process], in Liver (PMID 28757134)
- pimagedine inhibits the reaction [Streptozocin results in increased glutathione biosynthetic process], in Kidney (PMID 22116744)
- Pioglitazone inhibits the reaction [[Streptozocin co-treated with Dietary Fats] results in decreased glutathione biosynthetic process], in Heart (PMID 24001619)
- Pioglitazone inhibits the reaction [[Streptozocin co-treated with Dietary Fats] results in decreased glutathione biosynthetic process], in Liver (PMID 24001619)
- Pioglitazone inhibits the reaction [[Streptozocin co-treated with Niacinamide] results in decreased glutathione biosynthetic process], in Liver (PMID 29247773)
- [Plant Preparations co-treated with Minerals co-treated with ferric oxide co-treated with Zinc Oxide] inhibits the reaction [Streptozocin results in increased glutathione biosynthetic process], in Kidney (PMID 22116744)
- Quercetin inhibits the reaction [Streptozocin results in decreased glutathione biosynthetic process], in Kidney (PMID 15053821)
- Quercetin promotes the reaction [Streptozocin results in decreased glutathione biosynthetic process], in Liver (PMID 11424224)
- Resveratrol inhibits the reaction [Streptozocin results in decreased glutathione biosynthetic process], in Brain (PMID 25191525)
- Rosiglitazone affects the reaction [[Streptozocin co-treated with Dietary Carbohydrates co-treated with Dietary Fats] affects glutathione biosynthetic process], in Serum (PMID 20828602)
- Rosiglitazone affects the reaction [[Streptozocin co-treated with Dietary Carbohydrates co-treated with Dietary Fats] affects glutathione biosynthetic process], in Liver (PMID 20828602)
- Saponins inhibits the reaction [[Streptozocin co-treated with Niacinamide] results in decreased glutathione biosynthetic process], in Liver (PMID 29247773)
- Streptozocin affects glutathione biosynthetic process, in Kidney (PMID 25617480)
- [Streptozocin co-treated with Dietary Carbohydrates co-treated with Dietary Fats] affects glutathione biosynthetic process, in Liver (PMID 20828602)
- [Streptozocin co-treated with Dietary Carbohydrates co-treated with Dietary Fats] affects glutathione biosynthetic process, in Serum (PMID 20828602)
- [Streptozocin co-treated with Dietary Fats] results in decreased glutathione biosynthetic process, in Liver (PMID 24001619)
- [Streptozocin co-treated with Dietary Fats] results in decreased glutathione biosynthetic process, in Heart (PMID 24001619)
- [Streptozocin co-treated with Dietary Fats] results in decreased glutathione biosynthetic process, in Plasma (PMID 24854284)
- [Streptozocin co-treated with Dietary Fats] results in decreased glutathione biosynthetic process, in Kidney (PMID 26341651)
- [Streptozocin co-treated with Isoproterenol] affects glutathione biosynthetic process, in Myocardium (PMID 24954035)
- [Streptozocin co-treated with Niacinamide] results in decreased glutathione biosynthetic process, in Liver (PMID 29247773)
- Streptozocin results in decreased glutathione biosynthetic process, in Kidney (PMID 15053821, 24717679, 29331653)
- Streptozocin results in decreased glutathione biosynthetic process, in Pancreas (PMID 25541178, 26748309)
- Streptozocin results in decreased glutathione biosynthetic process, in Cerebral Cortex, Mitochondria (PMID 22940631)
- Streptozocin results in decreased glutathione biosynthetic process, in Brain (PMID 25191525)
- Streptozocin results in decreased glutathione biosynthetic process, in Liver (PMID 11424224, 28757134, 29223569)
- Streptozocin results in decreased glutathione biosynthetic process, in Plasma (PMID 30817903)
- Streptozocin results in decreased glutathione biosynthetic process, in Lens, Crystalline (PMID 30958922)
- Streptozocin results in decreased glutathione biosynthetic process, in Intestine, Small (PMID 31009641)
- Streptozocin results in increased glutathione biosynthetic process, in Kidney (PMID 22116744)
- Zinc Compounds inhibits the reaction [[Streptozocin co-treated with Dietary Fats] results in decreased glutathione biosynthetic process], in Plasma (PMID 24854284)
- Zinc inhibits the reaction [Streptozocin results in decreased glutathione biosynthetic process], in Intestine, Small (PMID 31009641)
- 2-hydroxy-4-methoxy benzoic acid inhibits the reaction [Streptozocin results in decreased glutathione derivative biosynthetic process], in Erythrocytes (PMID 23716880)
- geraniol inhibits the reaction [Streptozocin results in decreased glutathione derivative biosynthetic process], in Cerebellum (PMID 24752916)
- geraniol inhibits the reaction [Streptozocin results in decreased glutathione derivative biosynthetic process], in Neocortex (PMID 24752916)
- geraniol inhibits the reaction [Streptozocin results in decreased glutathione derivative biosynthetic process], in Corpus Striatum (PMID 24752916)
- Glyburide inhibits the reaction [Streptozocin results in decreased glutathione derivative biosynthetic process], in Erythrocytes (PMID 23716880)
- Quercetin inhibits the reaction [Streptozocin results in increased glutathione derivative biosynthetic process], in Brain (PMID 11424224)
- Streptozocin results in decreased glutathione derivative biosynthetic process, in Erythrocytes (PMID 23716880)
- Streptozocin results in decreased glutathione derivative biosynthetic process, in Cerebellum (PMID 24752916)
- Streptozocin results in decreased glutathione derivative biosynthetic process, in Neocortex (PMID 24752916)
- Streptozocin results in decreased glutathione derivative biosynthetic process, in Corpus Striatum (PMID 24752916)
- Streptozocin results in decreased glutathione derivative biosynthetic process, in Hippocampus (PMID 24752916)
- Streptozocin results in increased glutathione derivative biosynthetic process, in Brain (PMID 11424224)
- 2-hydroxy-4-methoxy benzoic acid inhibits the reaction [Streptozocin affects glutathione metabolic process], in Plasma (PMID 23716880)
- 2-hydroxy-4-methoxy benzoic acid inhibits the reaction [Streptozocin affects glutathione metabolic process], in Erythrocytes (PMID 23716880)
- 2-hydroxy-4-methoxy benzoic acid inhibits the reaction [[Streptozocin affects glutathione metabolic process] which results in decreased abundance of Glutathione], in Plasma (PMID 23716880)
- 2-hydroxy-4-methoxy benzoic acid inhibits the reaction [[Streptozocin affects glutathione metabolic process] which results in decreased abundance of Glutathione], in Erythrocytes (PMID 23716880)
- 4-methyl-2-((2-methylbenzyl) amino)-1,3-thiazole-5-carboxylic acid inhibits the reaction [[Streptozocin affects glutathione metabolic process] which results in decreased abundance of Glutathione], in Pancreas (PMID 29233026)
- 5,3'-dihydroxy-3,6,7,4',5'-pentamethoxyflavone inhibits the reaction [Streptozocin affects glutathione metabolic process], in Retina (PMID 25986969)
- 5,3'-dihydroxy-3,6,7,4',5'-pentamethoxyflavone inhibits the reaction [[Streptozocin affects glutathione metabolic process] which results in decreased abundance of Glutathione], in Retina (PMID 25986969)
- Acetates inhibits the reaction [[[Streptozocin co-treated with Fructose] affects glutathione metabolic process] which results in decreased abundance of Glutathione], in Plasma (PMID 34656705)
- Acetates inhibits the reaction [[[Streptozocin co-treated with Fructose] affects glutathione metabolic process] which results in decreased abundance of Glutathione], in Hypothalamus (PMID 34656705)
- Acetates inhibits the reaction [[[Streptozocin co-treated with Fructose] affects glutathione metabolic process] which results in decreased abundance of Glutathione], in Pituitary Gland (PMID 34656705)
- Acetates inhibits the reaction [[[Streptozocin co-treated with Fructose] affects glutathione metabolic process] which results in decreased abundance of Glutathione], in Ovary (PMID 34656705)
- asiatic acid inhibits the reaction [[Streptozocin affects glutathione metabolic process] which results in decreased abundance of Glutathione], in Plasma (PMID 26286522)
- baicalin inhibits the reaction [[Streptozocin affects glutathione metabolic process] which results in decreased abundance of Glutathione], in Skin (PMID 34414639)
- bisphenol A promotes the reaction [[Streptozocin affects glutathione metabolic process] which results in decreased abundance of Glutathione], in Testis (PMID 35187753)
- corilagin inhibits the reaction [Streptozocin results in increased glutathione metabolic process], in Kidney (PMID 30582900)
- corilagin inhibits the reaction [Streptozocin results in increased glutathione metabolic process], in Liver (PMID 30582900)
- corilagin inhibits the reaction [[Streptozocin results in increased glutathione metabolic process] which results in decreased abundance of Glutathione], in Kidney (PMID 30582900)
- corilagin inhibits the reaction [[Streptozocin results in increased glutathione metabolic process] which results in decreased abundance of Glutathione], in Liver (PMID 30582900)
- dapagliflozin inhibits the reaction [[Streptozocin co-treated with Fructose] results in increased glutathione metabolic process], in Kidney (PMID 30551545)
- dapagliflozin inhibits the reaction [[[Streptozocin co-treated with Fructose] results in increased glutathione metabolic process] which results in decreased abundance of Glutathione], in Kidney (PMID 30551545)
- [Dietary Fats co-treated with Streptozocin] affects glutathione metabolic process, in Plasma (PMID 36169646)
- [[Dietary Fats co-treated with Streptozocin] affects glutathione metabolic process] which results in decreased abundance of Glutathione, in Plasma (PMID 36169646)
- diphenyldiselenide inhibits the reaction [[Streptozocin affects glutathione metabolic process] which results in decreased abundance of Glutathione], in Kidney (PMID 33639173)
- diphenyldiselenide inhibits the reaction [[Streptozocin affects glutathione metabolic process] which results in decreased abundance of Glutathione], in Serum (PMID 33639173)
- Ellagic Acid inhibits the reaction [[Streptozocin affects glutathione metabolic process] which results in decreased abundance of Glutathione], in Kidney (PMID 34661493)
- Enalapril inhibits the reaction [Streptozocin affects glutathione metabolic process], in Heart (PMID 21416479)
- Enalapril inhibits the reaction [Streptozocin affects glutathione metabolic process], in Liver (PMID 21416479)
- Enalapril inhibits the reaction [Streptozocin affects glutathione metabolic process], in Kidney (PMID 21416479)
- Enalapril inhibits the reaction [[Streptozocin affects glutathione metabolic process] which results in decreased abundance of Glutathione], in Heart (PMID 21416479)
- Enalapril inhibits the reaction [[Streptozocin affects glutathione metabolic process] which results in decreased abundance of Glutathione], in Liver (PMID 21416479)
- Enalapril inhibits the reaction [[Streptozocin affects glutathione metabolic process] which results in decreased abundance of Glutathione], in Kidney (PMID 21416479)
- [Fructose co-treated with Streptozocin] results in increased glutathione metabolic process, in Testis (PMID 33823243)
- [[Fructose co-treated with Streptozocin] results in increased glutathione metabolic process] which results in decreased abundance of Glutathione, in Testis (PMID 33823243)
- geraniol inhibits the reaction [Streptozocin results in increased glutathione metabolic process], in Neocortex (PMID 24752916)
- geraniol inhibits the reaction [Streptozocin results in increased glutathione metabolic process], in Cerebellum (PMID 24752916)
- geraniol inhibits the reaction [Streptozocin results in increased glutathione metabolic process], in Corpus Striatum (PMID 24752916)
- geraniol inhibits the reaction [Streptozocin results in increased glutathione metabolic process], in Hippocampus (PMID 24752916)
- geraniol inhibits the reaction [Streptozocin results in increased glutathione metabolic process], in Prostate (PMID 28904557)
- geraniol inhibits the reaction [[Streptozocin results in increased glutathione metabolic process] which results in decreased abundance of Glutathione], in Neocortex (PMID 24752916)
- geraniol inhibits the reaction [[Streptozocin results in increased glutathione metabolic process] which results in decreased abundance of Glutathione], in Cerebellum (PMID 24752916)
- geraniol inhibits the reaction [[Streptozocin results in increased glutathione metabolic process] which results in decreased abundance of Glutathione], in Corpus Striatum (PMID 24752916)
- geraniol inhibits the reaction [[Streptozocin results in increased glutathione metabolic process] which results in decreased abundance of Glutathione], in Hippocampus (PMID 24752916)
- geraniol inhibits the reaction [[Streptozocin results in increased glutathione metabolic process] which results in decreased reduction of Glutathione], in Prostate (PMID 28904557)
- gingerol inhibits the reaction [Streptozocin results in increased glutathione metabolic process], in Prostate (PMID 28904557)
- gingerol inhibits the reaction [[Streptozocin results in increased glutathione metabolic process] which results in decreased reduction of Glutathione], in Prostate (PMID 28904557)
- Glyburide inhibits the reaction [Streptozocin affects glutathione metabolic process], in Plasma (PMID 23716880)
- Glyburide inhibits the reaction [Streptozocin affects glutathione metabolic process], in Erythrocytes (PMID 23716880)
- Glyburide inhibits the reaction [[Streptozocin affects glutathione metabolic process] which results in decreased abundance of Glutathione], in Plasma (PMID 23716880, 26286522, 33724628)
- Glyburide inhibits the reaction [[Streptozocin affects glutathione metabolic process] which results in decreased abundance of Glutathione], in Erythrocytes (PMID 23716880)
- Glyburide inhibits the reaction [[Streptozocin affects glutathione metabolic process] which results in decreased abundance of Glutathione], in Pancreas (PMID 33724628)
- Glyburide inhibits the reaction [Streptozocin results in increased glutathione metabolic process], in Kidney (PMID 30582900)
- Glyburide inhibits the reaction [Streptozocin results in increased glutathione metabolic process], in Liver (PMID 30582900)
- Glyburide inhibits the reaction [[Streptozocin results in increased glutathione metabolic process] which results in decreased abundance of Glutathione], in Kidney (PMID 30582900)
- Glyburide inhibits the reaction [[Streptozocin results in increased glutathione metabolic process] which results in decreased abundance of Glutathione], in Liver (PMID 30582900)
- Imatinib Mesylate inhibits the reaction [[Streptozocin affects glutathione metabolic process] which results in decreased abundance of Glutathione], in Pancreas (PMID 32710900)
- Imipramine inhibits the reaction [[Streptozocin affects glutathione metabolic process] which results in decreased abundance of Glutathione], in Hippocampus (PMID 34352274)
- INS1 protein inhibits the reaction [[Streptozocin affects glutathione metabolic process] which results in decreased abundance of Glutathione], in Hippocampus (PMID 34352274)
- Melatonin inhibits the reaction [Streptozocin affects glutathione metabolic process], in Liver (PMID 26286521)
- Melatonin inhibits the reaction [[Streptozocin affects glutathione metabolic process] which results in decreased abundance of Glutathione], in Liver (PMID 26286521)
- Metformin inhibits the reaction [[Fructose co-treated with Streptozocin] results in increased glutathione metabolic process], in Testis (PMID 33823243)
- Metformin inhibits the reaction [[[Fructose co-treated with Streptozocin] results in increased glutathione metabolic process] which results in decreased abundance of Glutathione], in Testis (PMID 33823243)
- Metformin inhibits the reaction [[Streptozocin affects glutathione metabolic process] which results in decreased abundance of Glutathione], in Kidney (PMID 33639173)
- Metformin inhibits the reaction [[Streptozocin affects glutathione metabolic process] which results in decreased abundance of Glutathione], in Brain (PMID 35414346)
- Metformin inhibits the reaction [[Streptozocin co-treated with Fructose] results in increased glutathione metabolic process], in Kidney (PMID 30551545)
- Metformin inhibits the reaction [[[Streptozocin co-treated with Fructose] results in increased glutathione metabolic process] which results in decreased abundance of Glutathione], in Kidney (PMID 30551545)
- morin inhibits the reaction [[Streptozocin affects glutathione metabolic process] which results in decreased abundance of Glutathione], in Brain (PMID 35414346)
- myrsinoic acid B inhibits the reaction [[Streptozocin affects glutathione metabolic process] which results in decreased abundance of Glutathione], in Hippocampus (PMID 34352274)
- nerolidol inhibits the reaction [[[Dietary Fats co-treated with Streptozocin] affects glutathione metabolic process] which results in decreased abundance of Glutathione], in Plasma (PMID 36169646)
- Phosphocreatine inhibits the reaction [Streptozocin results in increased glutathione metabolic process], in Pancreas (PMID 34455488)
- Phosphocreatine inhibits the reaction [[Streptozocin results in increased glutathione metabolic process] which results in decreased abundance of Glutathione], in Pancreas (PMID 34455488)
- Pioglitazone inhibits the reaction [[Streptozocin affects glutathione metabolic process] which results in decreased abundance of Glutathione], in Pancreas (PMID 29233026)
- piperlongumine inhibits the reaction [[Streptozocin affects glutathione metabolic process] which results in decreased abundance of Glutathione], in Pancreas (PMID 33724628)
- piperlongumine inhibits the reaction [[Streptozocin affects glutathione metabolic process] which results in decreased abundance of Glutathione], in Plasma (PMID 33724628)
- Quercetin inhibits the reaction [Streptozocin affects glutathione metabolic process], in Liver (PMID 26286521)
- Quercetin inhibits the reaction [[Streptozocin affects glutathione metabolic process] which results in decreased abundance of Glutathione], in Liver (PMID 26286521)
- Resveratrol inhibits the reaction [Streptozocin affects glutathione metabolic process], in Liver (PMID 26286521)
- Resveratrol inhibits the reaction [[Streptozocin affects glutathione metabolic process] which results in decreased abundance of Glutathione], in Liver (PMID 26286521)
- [sinapinic acid co-treated with Ellagic Acid] inhibits the reaction [[Streptozocin affects glutathione metabolic process] which results in decreased abundance of Glutathione], in Kidney (PMID 34661493)
- sinapinic acid inhibits the reaction [[Streptozocin affects glutathione metabolic process] which results in decreased abundance of Glutathione], in Kidney (PMID 34661493)
- Streptozocin affects glutathione metabolic process, in Liver (PMID 12242689, 21416479, 26286521)
- Streptozocin affects glutathione metabolic process, in Plasma (PMID 23716880, 26286522, 33724628)
- Streptozocin affects glutathione metabolic process, in Erythrocytes (PMID 23716880)
